Pathway figure: Possible signaling transduction pathways induced by SIRT7 in LPS-treated DCMECs
Paper: SIRT7 Regulates Lipopolysaccharide-Induced Inflammatory Injury by Suppressing the NF-κB Signaling Pathway. Kun-Lin Chen, et al. Oxid Med Cell Longev. 2019;2019:3187972. PMC6594283, F7
Possible Homo sapiens genes, matched automatically to the figure's text: TLR4, TAB1, SIRT7, IL16, BAX

Caption: Possible signaling transduction pathways induced by SIRT7 in LPS-treated DCMECs. SIRT7 may attenuate LPS-induced upregulation of TLR4, TAB1, and p-TAK1, deactivate the NF-κB pathway, and downregulate inflammatory cytokines (IL-1β, IL-6, and TNF-α), ROS, and NO. Subsequently, SIRT7 suppresses apoptosis-related gene expression. As a result, SIRT7 may inhibit the proinflammatory response and initiation of apoptosis in LPS-treated DCMECs.
